Pathway figure: Snapshot of PiiL in group-wise view mode, showing the “cell cycle” pathway
Paper: PiiL: visualization of DNA methylation and gene expression data in gene pathways. Behrooz Torabi Moghadam, et al. BMC Genomics. 2017;18:571. PMC5541427, F1
Text mining of the figure suggests these Homo sapiens genes: TNF, ATM, TFDP1, SP2, MYC, CDC20, PCNA, PLK1

Caption: A snapshot of PiiL in group-wise view mode, showing the “cell cycle” pathway. Samples are grouped by IDH mutation status, each group represented by a box for each gene. The average of beta values of each group defines the color ranging from dark blue (unmethylated) through white (half-half) to dark red (methylated). The number of samples in each group is shown in parenthesis on top of the pathway panel. The panel on the left allows for navigating through the samples. The genes in light green did not get any match from the loaded data and the ones in gray do not have any CpG site based on the applied filter
